CCR8: pathway-derived functional interactions
Reactome functional interaction network. Organism: Homo sapiens.

CCR8 acts on [activation] GRK6.
CCR8 is functionally linked, without direction, to [same complex, shared input] CCL1, CCL16, CCL18, CCL20, CCL21, CCL26, CCL27, CX3CL1, GNAI1, GNAI2, GNAI3, GNAT3, GNB1, GNG2.
CCR8 is functionally linked, without direction, to [same complex] GNA15, GNB3, GNG10, GNG12, GNG3, GNG4, GNG5, GNG7, GNG8.
CCR8 is inhibited by (-) [inhibition] GPSM1, GPSM3.